Relations of Homo sapiens RGS3 in INOH, through Pathway Commons
These relations were computed from reaction records, so a cited paper may support only one of the underlying steps. Where INOH names a whole class, such as kinases, every member is listed, tested or not.

RGS3 is in a complex with GNAI1 [PMID 14762218]; GNAI2 [PMID 14762218]; GNAQ [PMID 14762218]; GNAS [PMID 14762218].